MNXR133002: indolepyruvate decarboxylase

Reaction: CO2 (MNXM13) + 4-methoxybenzaldehyde (MNXM20164) = 4-Methoxybenzoylformic acid (MNXM166402)
Mass and charge balanced.
Compounds:
- CO2 (MNXM13; chebi:16526), CO2, charge 0, SMILES O=C=O
- 4-methoxybenzaldehyde (MNXM20164; chebi:28235), C8H8O2, charge 0, SMILES COC1=CC=C(C=O)C=C1
- 4-Methoxybenzoylformic acid (MNXM166402; sabiorkM:20804), C9H8O4, charge 0, SMILES COC1=CC=C(C(=O)C(=O)O)C=C1
EC numbers: 4.1.1.74 (indolepyruvate decarboxylase)

The same reaction in each source database:
- SABIO-RK 6858: 4-Methoxybenzoylformic acid = CO2 + 4-Methoxybenzaldehyde
